shikimate degradation I (MetaCyc pathway)

10 reactions in ModelSEED biochemistry, ordered through shared intermediates.

1. Shikimate + Quinones <=> 3-Dehydroshikimate + Reduced-Quinones
  SHIKIMATE-PQQ-RXN.c, rxn27111; EC 1.1.5.8
2. 3-Dehydroshikimate => H2O + Protocatechuate
  3-dehydroshikimate hydro-lyase, rxn01188; EC 4.2.1.118
3. Shikimate + Vitamin K1 <=> 3-Dehydroshikimate + Phytonadiol
  SHIKIMATE-PQQ-RXN.c.metaexp.2-METHYL-3-PHYTYL-14-NAPHTHOQUINONE_CPD-12831, rxn37547; EC 1.1.5.8
4. Shikimate + p-Benzosemiquinone <=> H+ + Quinol + 3-Dehydroshikimate
  SHIKIMATE-PQQ-RXN.c.metaexp.BENZOSEMIQUINONE_HYDROQUINONE, rxn37548; EC 1.1.5.8
5. Shikimate + 2-Demethylmenaquinone 8 <=> 3-Dehydroshikimate + 2-Demethylmenaquinol 8
  SHIKIMATE-PQQ-RXN.c.metaexp.CPD-12115_DEMETHYLMENAQUINONE, rxn37549; EC 1.1.5.8
6. Shikimate + Demethylphylloquinone <=> 3-Dehydroshikimate + 3-phytyl-1,4-naphtoquinol
  SHIKIMATE-PQQ-RXN.c.metaexp.CPD-12830_CPD-6947, rxn37550; EC 1.1.5.8
7. Shikimate + Ubiquinone-8 => 3-Dehydroshikimate + Ubiquinol-8
  SHIKIMATE-PQQ-RXN.c.metaexp.CPD-9956_UBIQUINONE-8, rxn37551; EC 1.1.5.8
8. Shikimate + Ubiquinone-9 => 3-Dehydroshikimate + ubiquinol(9)
  SHIKIMATE-PQQ-RXN.c.metaexp.CPD-9957_UBIQUINONE-9, rxn37552; EC 1.1.5.8
9. Shikimate + Ubidecarenone => 3-Dehydroshikimate + ubiquinol(10)
  SHIKIMATE-PQQ-RXN.c.metaexp.CPD-9958_UBIQUINONE-10, rxn37553; EC 1.1.5.8
10. Shikimate + Quinones <=> (nothing)
  unnamed reaction, rxn46590

Classes: Shikimate Degradation; Aromatic Compound Degradation; Degradation/Utilization/Assimilation

Contained in: superpathway of aromatic compound degradation via 3-oxoadipate; superpathway of aromatic compound degradation via 2-hydroxypentadienoate